MIR670HG (Homo sapiens): relations recorded in Comparative Toxicogenomics Database

MIR670HG is affected by triclosan [PMID 30510588]; valproic acid [PMID 28001369]; vorinostat [PMID 27188386].